Organism: Mus musculus
Source: CORUM
Purification: chromatin immunoprecipitation assays
Reference: PMID 14612427

Subunits (4):
- Rpl11 (ribosomal protein L11): 60S ribosomal protein L11
- Cdkn2a (cyclin dependent kinase inhibitor 2A): Tumor suppressor ARF 
- Mdm2 (MDM2 proto-oncogene): E3 ubiquitin-protein ligase Mdm2 
- Trp53 (transformation related protein 53): Cellular tumor antigen p53 

Complex: L11-HDM2-p53-ARF complex
Functions: negative regulation of ribosome biogenesis; negative regulation of cell growth; positive regulation of cell proliferation
